Class: voltage-gated ion channel

Members:
Hv1: HVCN1 (hydrogen voltage gated channel 1)

Target family: Voltage-gated proton channel  (Hv1)